Organism: Homo sapiens

Regulation collected from pathway and interaction resources:
1. PRKACA (cAMP-dependent protein kinase catalytic subunit alpha) inhibits [this gene product] [SIGNOR; PMID 31801866]
2. PRKCA (Protein kinase C alpha type) acts on [this gene product] [PhosphoSite, REACH; PMID 31801866]
3. Phosphorylation at Ser313 by PRKACA [SIGNOR; PMID 31801866]; PRKCA [PhosphoSite, REACH; PMID 31801866]
4. Binding partners, no direction known: ASAP1 [DOMINO, Lit-BM-17; PMID 16636290, 19041431]; COBL [HINT, HuRI, IntAct; PMID 33961781, 35271311, 32296183]; FASLG [HINT, HPRD, InnateDB; PMID 12023017, 16318909, 24291222]; PACSIN1 [HINT, HPRD, HuRI, IntAct, Lit-BM-17, SPIKE; PMID 11082044, 33961781, 16189514, 20936779, 25416956, 31413325, 32296183]; [this gene product] [HINT, HPRD, HuRI, IntAct, Lit-BM-17; PMID 11082044, 19549836, 20188097, 16189514, 25416956, 31515488, 32296183]; PACSIN3 [HINT, HPRD, HuRI, IntAct, Lit-BM-17; PMID 11082044, 33961781, 35271311, 32296183, 26186194]; WASL [HINT, HPRD, HuRI; PMID 11082044, 12426380]

Intercellular roles and location: intracellular, intracellular intercellular related, plasma membrane

Target: PACSIN2
Identifier: Q9UNF0
Protein name: Protein kinase C and casein kinase substrate in neurons protein 2